glpD, sn-glycerol-3-phosphate dehydrogenase, aerobic, FAD/NAD(P)-binding (Escherichia coli K-12)
============================================================

Lipid-related gene in the LIPID MAPS Proteome Database (LMP007715). Gene ID 947934. UniProt P13035.

Synonyms: ECK3412; JW3389; glyD
Summary: LpxB and GlpD associate in vitro. [More information is available at EcoGene: EG10394]. The aerobic glycerol 3-phosphate dehydrogenase (GlpD) is a homodimeric enzyme associated with the cytoplasmic membrane through binding to negatively-charged phopholipids . [More information is available at EcoCyc: EG10394].
Catalytic Activity: sn-glycerol 3-phosphate + a quinone = glycerone phosphate + a quinol.
Cofactor: Name=FAD; Xref=ChEBI:CHEBI:57692;
Function: Conversion of glycerol 3-phosphate to dihydroxyacetone. Uses molecular oxygen or nitrate as electron acceptor.
Pathway: Polyol metabolism; glycerol degradation via glycerol kinase pathway; glycerone phosphate from sn-glycerol 3-phosphate (aerobic route): step 1/1.
Similarity: Belongs to the FAD-dependent glycerol-3-phosphate dehydrogenase family. {ECO:0000305}.
Subcellular Location: Cytoplasm.
KEGG pathways: Glycerophospholipid metabolism
BioCyc pathways: glycerol and glycerophosphodiester degradation; glycerol degradation I; glycerophosphodiester degradation
GO function: electron carrier activity (IDA); sn-glycerol-3-phosphate:ubiquinone-8 oxidoreductase activity (IEA); sn-glycerol-3-phosphate:ubiquinone oxidoreductase activity (IDA)
GO process: glycerol-3-phosphate catabolic process (IMP); glycerol catabolic process (IEA)
GO component: glycerol-3-phosphate dehydrogenase complex (IDA); integral component of plasma membrane (IDA)
Domains: FAD dependent oxidoreductase; FAD-dependent glycerol-3-phosphate dehydrogenase